Mtch1 (MGI:MGI:1929261)
Organism: Mus musculus
Type: Gene Ontology causal activity model

Other statements:
- Mtch1 (located in mitochondrion) [high throughput direct assay: PMID 18614015]